Pathway: D-ribose degradation
Organism: Escherichia coli O9:H4 (strain HS)

Class: Carbohydrate metabolism

Sub-pathway: D-ribose 5-phosphate from beta-D-ribopyranose
Step 1 of 2: D-ribose pyranase, gene rbsD (EcHS_A3964), UniProt A8A6L1, EC 5.4.99.62
  beta-D-ribopyranose = beta-D-ribofuranose [RHEA:25432]
  Location: Cytoplasm
  Function: Catalyzes the interconversion of beta-pyran and beta-furan forms of D-ribose.
  Evidence for the pathway: by sequence model
